L-arabinose degradation via L-arabinono-1,4-lactone pathway in Azospirillum brasilense

Class: Carbohydrate degradation

Member: L-arabinose 1-dehydrogenase (NAD(P)(+)), gene araA, UniProt Q53TZ2, EC 1.1.1.376, 1.1.1.120, 1.1.1.48
  alpha-L-arabinopyanose + NAD(+) = L-arabinono-1,4-lactone + NADH + H(+) [RHEA:17925] PMID:16326697
  alpha-L-arabinopyanose + NADP(+) = L-arabinono-1,4-lactone + NADPH + H(+) [RHEA:42664] PMID:16326697
  D-galactose + NAD(+) = D-galactono-1,4-lactone + NADH + H(+) [RHEA:21296] PMID:16326697
  D-galactose + NADP(+) = D-galactono-1,5-lactone + NADPH + H(+) [RHEA:18625] PMID:16326697
  Function: Catalyzes the NAD(P)(+)-dependent conversion of L-arabinose to L-arabino-gamma-lactone. Is involved in a degradation pathway of L-arabinose that allows A.brasilense to grow on L-arabinose as a sole carbon source. Prefers NADP(+) to NAD(+) as electron acceptor. Displays high catalytic efficiency for both L-arabinose and D-galactose in vitro. However, the enzyme appears to be involved in the metabolism of L-arabinose but not D-galactose in vivo. To a lesser extent, is also active on D-talose and D-xylose as substrates in vitro, but not with D-arabinose, D-glucose, D-ribose, L-xylose, L-mannose, L-lyxose, and D-fructose.
  Evidence for the pathway: curator inference (PMID:16326697)
